Reaction: 2-Oxobutyrate + Pyridoxamine <-> Pyridoxal + L-alpha-Aminobutyrate (SABIO-RK)

Rhizobium loti: pyridoxamine---pyruvate transaminase (EC 2.6.1.30), ppaT (Q988B8). Source: Molecular cloning, expression and characterization of pyridoxamine-pyruvate aminotransferase (PMID 16545075).
  2-Oxobutyrate + Pyridoxamine => Pyridoxal + L-alpha-Aminobutyrate; rate law Michaelis-Menten; recombinant; pH 9, 30 °C; concentration(Pyridoxamine) 0.00333 M, Km(2-Oxobutyrate) 0.0071 ± 0.0001 M, kcat/Km(2-Oxobutyrate) 3400 M^-1 s^-1, kcat 24 ± 0.2 s^-1
  L-alpha-Aminobutyrate + Pyridoxal => 2-Oxobutyrate + Pyridoxamine; rate law Michaelis-Menten; recombinant; pH 9, 30 °C; Km(L-alpha-Aminobutyrate) 0.02 ± 0.0009 M, kcat 9 ± 0.2 s^-1, kcat/Km(L-alpha-Aminobutyrate) 450 M^-1 s^-1